MNXR114650: 2,6-dihydroxybenzoate carboxy-lyase

Reaction: CO2 + resorcinol = H(+) + 2,6-dihydroxybenzoate
Mass and charge balanced.
Compounds:
- CO2 (MNXM13; chebi:16526), CO2, charge 0, SMILES O=C=O
- resorcinol (MNXM4101; chebi:27810), C6H6O2, charge 0, SMILES OC1=CC=CC(O)=C1
- H(+) (MNXM1; mnx:PROTON), H, charge 1, SMILES [H+]
- 2,6-dihydroxybenzoate (MNXM34610; chebi:131450), C7H5O4, charge -1, SMILES O=C([O-])C1=C(O)C=CC=C1O
EC numbers: 4.1.1.103 (gamma-resorcylate decarboxylase)

The same reaction in each source database:
- KEGG R11353 (2,6-dihydroxybenzoate carboxy-lyase): 2,6-Dihydroxybenzoate <=> Resorcinol + CO2
- MetaCyc RXN-17555: gamma-resorcylate + H+ <=> resorcinol + CO2
- Rhea 49464: 2,6-dihydroxybenzoate + H(+) = resorcinol + CO2
- ModelSEED rxn46560: H+ + 2,6-dihydroxybenzoate = CO2 + Resorcin
